MNXR171131: reaction in the MetaNetX namespace

Reaction: formate + NADP(+) + (16S)-deshydroxymethyl-stemmadenine = NADPH + 3,17-didehydrostemmadenine + H2O
Mass and charge balanced.
Compounds:
- formate (MNXM39; chebi:15740), CHO2, charge -1, SMILES [H]C(=O)[O-]
- NADP(+) (MNXM5; chebi:58349), C21H25N7O17P3, charge -3, SMILES NC(=O)C1=CC=C[N+]([C@@H]2O[C@H](COP(=O)([O-])OP(=O)([O-])OC[C@H]3O[C@@H](N4C=NC5=C4N=CN=C5N)[C@H](OP(=O)([O-])[O-])[C@@H]3O)[C@@H](O)[C@H]2O)=C1
- (16S)-deshydroxymethyl-stemmadenine (MNXM746791; chebi:142671), C20H25N2O2, charge 1, SMILES C/C=C1/C[NH+]2CCC3=C(NC4=C3C=CC=C4)[C@@H](C(=O)OC)[C@H]1CC2
- NADPH (MNXM738702; chebi:57783), C21H26N7O17P3, charge -4, SMILES NC(=O)C1=CN([C@@H]2O[C@H](COP(=O)([O-])OP(=O)([O-])OC[C@H]3O[C@@H](N4C=NC5=C4N=CN=C5N)[C@H](OP(=O)([O-])[O-])[C@@H]3O)[C@@H](O)[C@H]2O)C=CC1
- 3,17-didehydrostemmadenine (MNXM746789; chebi:142668), C21H23N2O3, charge 1, SMILES C/C=C1/C[N+]2=CC[C@@H]1[C@](C=O)(C(=O)OC)C1=C(CC2)C2=C(C=CC=C2)N1
- H2O (WATER; mnx:WATER), H2O, charge 0, SMILES [H]O[H]

The same reaction in each source database:
- Rhea 58524: 3,17-didehydrostemmadenine + NADPH + H2O = (16S)-deshydroxymethyl-stemmadenine + formate + NADP(+)
